probable secretion protein (PA2836)

Organism: Pseudomonas aeruginosa PAO1
Location: Cytoplasmic Membrane
General function: transmembrane transport, protein secretion